Causal activity model. Organism: Mus musculus.

1. activity of Amigo2 [PMID 35727300]
   is causally upstream of or within step 2 (axonal fasciculation) [PMID 35727300]
2. axonal fasciculation
   occurs in: fasciculus retroflexus [PMID 35727300]
3. activity of Amigo2 [PMID 35727300]
   is causally upstream of or within step 4 (axonal fasciculation) [PMID 35727300]
4. axonal fasciculation
   occurs in: medial habenular nucleus [PMID 35727300]

Gene products: Amigo2

Model: Amigo2 mouse PMID:35727300